Rofecoxib Action Pathway (SMP0000087, PW000132)

Organism: Homo sapiens
Category: Metabolite Pathway / Drug Action

Description
Rofecoxib, a non-steroidal anti-inflammatory drug (NSAID), is a highly selective inhibitor of cyclooxygenase-2 (COX-2), also known as prostaglandin G/H synthase 2. Like other NSAIDs, rofecoxib exerts its effects by inhibiting the synthesis of prostaglandins involved in pain, fever and inflammation. COX-2 catalyzes the conversion of arachidonic acid to prostaglandin G2 (PGG2) and PGG2 to prostaglandin H2 (PGH2). In the COX-2 catalyzed pathway, PGH2 is the precursor of prostaglandin E2 (PGE2) and I2 (PGI2). PGE2 induces pain, fever, erythema and edema. Rofecoxib antagonizes COX-2 by binding to the upper portion of the active site, preventing its substrate, arachidonic acid, from entering the active site. Similar to other COX-2 inhibitors such as celecobix and valdecoxib, rofecoxib appears to exploit slight differences in the size of the COX-1 and -2 binding pockets to gain selectivity. COX-1 contains isoleucines at positions 434 and 523, whereas COX-2 has slightly smaller valines occupying these positions. Studies support the notion that the extra methylene on the isoleucine side chains in COX-1 adds enough bulk to proclude rofecoxib from binding. Rofecoxib is 100 times more selective for COX-2 than COX-1. The analgesic, antipyretic and anti-inflammatory effects of rofecoxib occurs as a result of decreased prostaglandin synthesis. The first part of this figure depicts the anti-inflammatory, analgesic and antipyretic pathway of rofecoxib. The latter portion of this figure depicts rofecoxib’s involvement in platelet aggregation. Prostaglandin synthesis varies across different tissue types. Platelets, anuclear cells derived from fragmentation from megakaryocytes, contain COX-1, but not COX-2. COX-1 activity in platelets is required for thromboxane A2 (TxA2)-mediated platelet aggregation. Platelet activation and coagulation do not normally occur in intact blood vessels. After blood vessel injury, platelets adhere to the subendothelial collagen at the site of injury. Activation of collagen receptors initiates phospholipase C (PLC)-mediated signaling cascades resulting in the release of intracellular calcium from the dense tubula system. The increase in intracellular calcium activates kinases required for morphological change, transition to procoagulant surface, secretion of granular contents, activation of glycoproteins, and the activation of phospholipase A2 (PLA2). Activation of PLA2 results in the liberation of arachidonic acid, a precursor to prostaglandin synthesis, from membrane phospholipids. The accumulation of TxA2, ADP and thrombin mediates further platelet recruitment and signal amplification. TxA2 and ADP stimulate their respective G-protein coupled receptors, thomboxane A2 receptor and P2Y purinoreceptor 12, and inhibit the production of cAMP via adenylate cyclase inhibition. This counteracts the adenylate cyclase stimulatory effects of the platelet aggregation inhibitor, PGI2, produced by neighbouring endothelial cells. Platelet adhesion, cytoskeletal remodeling, granular secretion and signal amplification are independent processes that lead to the activation of the fibrinogen receptor. Fibrinogen receptor activation exposes fibrinogen binding sites and allows platelet cross-linking and aggregation to occur. Neighbouring endothelial cells found in blood vessels express both COX-1 and COX-2. COX-2 in endothelial cells mediates the synthesis of PGI2, an effective platelet aggregation inhibitor and vasodilator, while COX-1 mediates vasoconstriction and stimulates platelet aggregation. PGI2 produced by endothelial cells encounters platelets in the blood stream and binds to the G-protein coupled prostacyclin receptor. This causes G-protein mediated activation of adenylate cyclase, which catalyzes the conversion of adenosine triphosphate (ATP) to cyclic AMP (cAMP). Four cAMP molecules then bind to the regulatory subunits of the inactive cAMP-dependent protein kinase holoenzyme causing dissociation of the regulatory subunits and leaving two active catalytic subunit monomers. The active subunits of cAMP-dependent protein kinase catalyze the phosphorylation of a number of proteins. Phosphorylation of inositol 1,4,5-trisphosphate receptor type 1 on the endoplasmic reticulum (ER) inhibits the release of calcium from the ER. This in turn inhibits the calcium-dependent events, including PLA2 activation, involved in platelet activation and aggregation. Inhibition of PLA2 decreases intracellular TxA2 and inhibits the platelet aggregation pathway. cAMP-dependent kinase also phosphorylates the actin-associated protein, vasodilator-stimulated phosphoprotein. Phosphorylation inhibits protein activity, which includes cytoskeleton reorganization and platelet activation. Rofecoxib preferentially inhibits COX-2 with little activity against COX-1. COX-2 inhibition in endothelial cells decreases the production of PGI2 and the ability of these cells to inhibit platelet aggregation and stimulate vasodilation. These effects are thought to be responsible for the rare, but severe, adverse cardiovascular effects observed with rofecoxib, which has since been withdrawn from the market.

Proteins
Cytochrome P450 4A11 (CYP4A11, Q02928); Aldo-keto reductase family 1 member C3 (AKR1C3, P42330); Leukotriene C4 synthase (LTC4S, Q16873); Glutathione peroxidase 1 (GPX1, P07203); Cytochrome P450 2U1 (CYP2U1, Q7Z449); Cytochrome P450 2E1 (CYP2E1, P05181); Cytochrome P450 2B6 (CYP2B6, P20813); Cytochrome P450 4F8 (CYP4F8, P98187); Cytochrome P450 2J2 (CYP2J2, P51589); Cytochrome P450 2C8 (CYP2C8, P10632); Prostaglandin-H2 D-isomerase (PTGDS, P41222); Thromboxane-A synthase (TBXAS1, P24557); Prostaglandin E synthase (PTGES, O14684); Carbonyl reductase [NADPH] 1 (CBR1, P16152); Cytosolic phospholipase A2 beta (PLA2G4B, P0C869); Prostacyclin synthase (PTGIS, Q16647); Bifunctional epoxide hydrolase 2 (EPHX2, P34913); Gamma-glutamyltranspeptidase 1 (GGT1, P19440); Leukotriene-B(4) omega-hydroxylase 2 (CYP4F3, Q08477); Leukotriene-B(4) omega-hydroxylase 1 (CYP4F2, P78329); Leukotriene A-4 hydrolase (LTA4H, P09960); Prostamide/prostaglandin F synthase (PRXL2B, Q8TBF2); Arachidonate 15-lipoxygenase (ALOX15, P16050); Arachidonate 12-lipoxygenase, 12S-type (ALOX12, P18054); Arachidonate 15-lipoxygenase B (ALOX15B, O15296); Prostaglandin G/H synthase 1 (PTGS1, P23219); Prostaglandin G/H synthase 2 (PTGS2, P35354); Arachidonate 5-lipoxygenase (ALOX5, P09917); Arachidonate 12-lipoxygenase, 12R-type (ALOX12B, O75342)

Metabolites
11,12,15-THETA; 11,12-DiHETrE; 11,12-Epoxyeicosatrienoic acid; 11,14,15-THETA; 11-Dehydro-thromboxane B2; 11-Epi-PGF2a; 11H-14,15-EETA; 12(R)-HETE; 12(R)-HPETE; 12(S)-HETE; 12(S)-HPETE; 12-KETE; 12-Keto-leukotriene B4; 14,15-DiHETrE; 14,15-Epoxy-5,8,11-eicosatrienoic acid; 15(S)-HETE; 15(S)-HPETE; 15-Deoxy-d-12,14-PGJ2; 15H-11,12-EETA; 16(R)-HETE; 19(S)-HETE; 2,3-Dinor-8iso prostaglandin F1α; 2,3-Dinor-8iso prostaglandin F2α; 20-Carboxy-leukotriene B4; 20-Hydroxy-leukotriene B4; 20-Hydroxyeicosatetraenoic acid; 5,6-DHET; 5,6-Epoxy-8,11,14-eicosatrienoic acid; 5,6-Epoxytetraene; 5-HETE; 5-HPETE; 5-KETE; 6-Keto-prostaglandin F1a; 6-Ketoprostaglandin E1; 8(S)-HPETE; 8,9-DiHETrE; 8,9-Epoxyeicosatrienoic acid; 8-HETE; 8-Isoprostane; Arachidonic acid; Glutathione; L-Glutamic acid; Leukotriene A4; Leukotriene B4; Leukotriene C4; Leukotriene D4; LysoPC(14:0/0:0); NADP; NADPH; Oxidized glutathione; Oxygen; PC(14:0/20:4(5Z,8Z,11Z,14Z)); Prostaglandin A2; Prostaglandin B2; Prostaglandin D2; Prostaglandin E2; Prostaglandin F2a; Prostaglandin G2; Prostaglandin H2; Prostaglandin I2; Prostaglandin J2; Prostaglandin-c2; Rofecoxib; Thromboxane A2; Thromboxane B2; Water; δ-12-Prostaglandin J2

Reactions
1. PC(14:0/20:4(5Z,8Z,11Z,14Z)) + Water <=> LysoPC(14:0/0:0) + Arachidonic acid; enzyme: Cytosolic phospholipase A2 beta (PLA2G4B); EC 3.1.1.4; in Cytoplasm
2. Arachidonic acid + Oxygen + NADPH => Water + NADP + 20-Hydroxyeicosatetraenoic acid; enzyme: Leukotriene-B(4) omega-hydroxylase 2 (CYP4F3); in Endoplasmic Reticulum
3. Oxygen + Arachidonic acid => 12(S)-HPETE; enzyme: Arachidonate 12-lipoxygenase, 12S-type (ALOX12); in Cytoplasm
4. 12(S)-HPETE => 12(S)-HETE; spontaneous; in Endoplasmic Reticulum
5. 12(S)-HPETE => 12-KETE; spontaneous; in Endoplasmic Reticulum
6. Oxygen + Arachidonic acid => 15(S)-HPETE; enzyme: Arachidonate 15-lipoxygenase (ALOX15); in Cytoplasm
7. 15(S)-HPETE => 5,6-Epoxytetraene; spontaneous; in Endoplasmic Reticulum
8. 5,6-Epoxytetraene => Leukotriene A4; spontaneous; in Endoplasmic Reticulum
9. Water + Leukotriene A4 => Leukotriene B4; enzyme: Leukotriene A-4 hydrolase (LTA4H); EC 3.3.2.6; in Cytoplasm
10. Oxygen + NADPH + Leukotriene B4 => Water + 20-Hydroxy-leukotriene B4 + NADP; enzyme: Leukotriene-B(4) omega-hydroxylase 1 (CYP4F2); in Endoplasmic Reticulum Membrane
11. 20-Hydroxy-leukotriene B4 => 20-Carboxy-leukotriene B4; spontaneous; in Endoplasmic Reticulum
12. Leukotriene B4 => 12-Keto-leukotriene B4; spontaneous; in Endoplasmic Reticulum Membrane
13. Leukotriene A4 + Glutathione => Leukotriene C4; enzyme: Leukotriene C4 synthase (LTC4S); EC 4.4.1.20; in Endoplasmic Reticulum Membrane
14. Water + Leukotriene C4 => Leukotriene D4 + L-Glutamic acid; enzyme: Gamma-glutamyltranspeptidase 1 (GGT1); in Cytoplasm
15. 15(S)-HPETE + 2 Glutathione => Water + Oxidized glutathione + 15(S)-HETE; enzyme: Glutathione peroxidase 1 (GPX1); EC 1.11.1.9; in Cytoplasm
16. 15(S)-HPETE + Oxygen => Water + 15H-11,12-EETA; enzyme: Cytochrome P450 2C8 (CYP2C8); EC 1.14.14.1; in Endoplasmic Reticulum Membrane
17. Oxygen + 15H-11,12-EETA => Water + 11,12,15-THETA; enzyme: Cytochrome P450 2C8 (CYP2C8); EC 1.14.14.1; in Endoplasmic Reticulum Membrane
18. 15(S)-HPETE + Oxygen => Water + 11H-14,15-EETA; enzyme: Cytochrome P450 2C8 (CYP2C8); EC 1.14.14.1; in Endoplasmic Reticulum Membrane
19. Oxygen + 11H-14,15-EETA => Water + 11,14,15-THETA; enzyme: Cytochrome P450 2C8 (CYP2C8); EC 1.14.14.1; in Endoplasmic Reticulum Membrane
20. Oxygen + Arachidonic acid => 8(S)-HPETE; enzyme: Arachidonate 15-lipoxygenase B (ALOX15B); in Cytoplasm
21. 8(S)-HPETE => 8-HETE; spontaneous; in Endoplasmic Reticulum
22. Arachidonic acid + Oxygen => Water + 20-Hydroxyeicosatetraenoic acid; enzyme: Cytochrome P450 4F8 (CYP4F8) in Endoplasmic Reticulum, Cytochrome P450 2U1 (CYP2U1), Cytochrome P450 4A11 (CYP4A11); EC 1.14.15.3; in Endoplasmic Reticulum Membrane
23. Arachidonic acid => 8-Isoprostane; spontaneous; in Endoplasmic Reticulum
24. 8-Isoprostane => 2,3-Dinor-8iso prostaglandin F1α; spontaneous; in Endoplasmic Reticulum
25. 8-Isoprostane => 2,3-Dinor-8iso prostaglandin F2α; spontaneous; in Endoplasmic Reticulum
26. Oxygen + Arachidonic acid => Water + 5,6-Epoxy-8,11,14-eicosatrienoic acid; enzyme: Cytochrome P450 2B6 (CYP2B6); EC 1.14.13.-; in Endoplasmic Reticulum Membrane
27. Water + 5,6-Epoxy-8,11,14-eicosatrienoic acid => 5,6-DHET; enzyme: Epoxide hydratase 2 (EPHX2); in Cytoplasm
28. Oxygen + Arachidonic acid => Water + 8,9-Epoxyeicosatrienoic acid; enzyme: Cytochrome P450 2B6 (CYP2B6); EC 1.14.13.-; in Endoplasmic Reticulum Membrane
29. Water + 8,9-Epoxyeicosatrienoic acid => 8,9-DiHETrE; enzyme: Epoxide hydratase 2 (EPHX2); in Cytoplasm
30. Oxygen + Arachidonic acid => Water + 5-HPETE; enzyme: Arachidonate 5-lipoxygenase (ALOX5); EC 1.13.11.34; in Cytoplasm
31. 5-HPETE + 2 Glutathione => 5-HETE + Water + Oxidized glutathione; enzyme: Glutathione peroxidase 1 (GPX1); EC 1.11.1.9; in Cytoplasm
32. 5-HETE => 5-KETE; spontaneous; in Endoplasmic Reticulum
33. Oxygen + 5-HPETE => Water + Leukotriene A4; enzyme: Arachidonate 5-lipoxygenase (ALOX5); EC 1.13.11.34; in Cytoplasm
34. Oxygen + Arachidonic acid => 19(S)-HETE + Water; enzyme: Cytochrome P450 2U1 (CYP2U1), Cytochrome P450 2J2 (CYP2J2), Cytochrome P450 2E1 (CYP2E1); in Endoplasmic Reticulum Membrane
35. Oxygen + Arachidonic acid => 12(R)-HPETE; enzyme: Arachidonate 12-lipoxygenase, 12R-type (ALOX12B); EC 1.13.11.-; in Endoplasmic Reticulum Membrane
36. 12(R)-HPETE => 12(R)-HETE; spontaneous; in Endoplasmic Reticulum
37. Oxygen + Arachidonic acid => Water + 11,12-Epoxyeicosatrienoic acid; enzyme: Cytochrome P450 2B6 (CYP2B6); EC 1.14.13.-; in Endoplasmic Reticulum Membrane
38. 11,12-Epoxyeicosatrienoic acid + Water => 11,12-DiHETrE; enzyme: Epoxide hydratase 2 (EPHX2); in Cytoplasm
39. Oxygen + Arachidonic acid => Water + 16(R)-HETE; enzyme: Cytochrome P450 2C8 (CYP2C8); EC 1.14.14.1; in Endoplasmic Reticulum Membrane
40. Oxygen + Arachidonic acid => Water + 14,15-Epoxy-5,8,11-eicosatrienoic acid; enzyme: Cytochrome P450 2B6 (CYP2B6); EC 1.14.13.-; in Endoplasmic Reticulum Membrane
41. 14,15-Epoxy-5,8,11-eicosatrienoic acid + Water => 14,15-DiHETrE; enzyme: Epoxide hydratase 2 (EPHX2); in Cytoplasm
42. 2 Oxygen + Arachidonic acid => Prostaglandin G2; enzyme: Prostaglandin G/H synthase 2 (PTGS2), Prostaglandin G/H synthase 1 (PTGS1); EC 1.14.99.1; in Endoplasmic Reticulum Membrane
43. Prostaglandin G2 => Water + Prostaglandin H2; enzyme: Prostaglandin G/H synthase 2 (PTGS2), Prostaglandin G/H synthase 1 (PTGS1); EC 1.14.99.1; in Endoplasmic Reticulum Membrane
44. Prostaglandin H2 => Thromboxane A2; enzyme: Thromboxane-A synthase (TBXAS1); EC 5.3.99.5; in Endoplasmic Reticulum Membrane
45. Thromboxane A2 => Thromboxane B2; spontaneous; in Endoplasmic Reticulum
46. Thromboxane B2 => 11-Dehydro-thromboxane B2; spontaneous; in Endoplasmic Reticulum
47. Prostaglandin H2 => Prostaglandin I2; enzyme: Prostacyclin synthase (PTGIS); EC 5.3.99.4; in Endoplasmic Reticulum Membrane
48. Prostaglandin I2 => 6-Keto-prostaglandin F1a; spontaneous; in Endoplasmic Reticulum
49. 6-Keto-prostaglandin F1a => 6-Ketoprostaglandin E1; spontaneous; in Endoplasmic Reticulum
50. Prostaglandin H2 => Prostaglandin E2; enzyme: Prostaglandin E synthase (PTGES); EC 5.3.99.3; in Endoplasmic Reticulum Membrane
51. Prostaglandin E2 + NADPH => Prostaglandin F2a + NADP; enzyme: Carbonyl reductase [NADPH] 1 (CBR1); in Cytoplasm
52. Prostaglandin E2 => Prostaglandin A2; spontaneous; in Endoplasmic Reticulum
53. Prostaglandin A2 => Prostaglandin-c2; spontaneous; in Endoplasmic Reticulum
54. Prostaglandin-c2 => Prostaglandin B2; spontaneous; in Endoplasmic Reticulum
55. Prostaglandin H2 => Prostaglandin D2; enzyme: Prostaglandin-H2 D-isomerase (PTGDS); EC 5.3.99.2; in Cytoplasm
56. Prostaglandin D2 => Prostaglandin J2; spontaneous; in Endoplasmic Reticulum
57. Prostaglandin J2 => δ-12-Prostaglandin J2; spontaneous; in Endoplasmic Reticulum
58. δ-12-Prostaglandin J2 => 15-Deoxy-d-12,14-PGJ2; spontaneous; in Endoplasmic Reticulum
59. Prostaglandin D2 + NADPH => 11-Epi-PGF2a + NADP; enzyme: Aldo-keto reductase family 1 member C3 (AKR1C3); in Cytoplasm
60. Prostaglandin H2 => Prostaglandin F2a; enzyme: Prostamide/prostaglandin F synthase (PRXL2B); EC 1.11.1.20; in Cytoplasm

Regulation
Inhibition (-): Prostaglandin G/H synthase 2 (PTGS2) [Endoplasmic Reticulum]; Rofecoxib inhibition of Prostaglandin G/H synthase 2; Rofecoxib [Cytosol]

Linked pathways
Rofecoxib inhibition of Prostaglandin G/H synthase 2

References
PMID 8181472, PMID 8473346, PMID 1380156, PMID 10492403